rcor1 (ZFIN:ZDB-GENE-050506-79)
GO-CAM causal activity model. Organism: Danio rerio.

Annotated activities:
- rcor1 acts causally upstream of or within hemopoiesis [mutant phenotype: PMID 25010335]
- rcor1 acts causally upstream of or within regulation of retinoic acid biosynthetic process [genetic interaction: PMID 20850014]